NRP1: pathway-derived functional interactions
Reactome functional interaction network. Organism: Homo sapiens.

- NRP1 acts on [activation] ACE2, AGRN, FURIN, GPC1, GPC2, GPC3, GPC4, GPC5, GPC6, HSPG2, SDC1, SDC2, SDC3, SDC4.
- NRP1 acts on [catalysis, same complex, shared input] CDK5, CDK5R1, CRMP1, DPYSL2, DPYSL3, DPYSL4, DPYSL5.
- NRP1 acts on [catalysis] LIMK1, RRAS.
- NRP1 acts on and is inhibited (-) by [activation, inhibition] TMPRSS2.
- NRP1 is acted on by [catalysis, same complex, shared input] FES.
- NRP1 is acted on by [catalysis] GSK3B.
- NRP1 is functionally linked, without direction, to [same complex, shared input] CHL1, FARP2, FLT1, FYN, KDR, L1CAM, PAK1, PAK2, PAK3, PLXNA1, PLXNA2, PLXNA3, PLXNA4, RAC1, RND1, ROBO1, SEMA3A, VEGFA.
- NRP1 is functionally linked, without direction, to [same reaction] HAVCR1.